# GBAF
Type: complex
Organism: Homo sapiens
Identifier: SIGNOR-C467
Members: ACTL6A, SMARCA2, ACTB, SS18, BCL7A, BCL7C, SMARCC1, SMARCD1, BCL7B, BRD9, BICRA

Curated causal relations that act on it:
- ACTB (Actin, cytoplasmic 1) is a component of GBAF (complex).
  Evidence (PMID 30397315; Homo sapiens): Mammalian SWI/SNF (mSWI/SNF) complexes are ATP-dependent chromatin remodelers that modulate genomic architecture and DNA accessibility, enabling timely and appropriate control of gene expression. They are combinatorially assembled from the products of 29 total genes into three final-form complexes: canonical BAF, PBAF (polybromo-associated BAF complexes), and a newly-defined non-canonical BAF (ncBAF), with specific subunits specifying distinct complexes, such as PBRM1, ARID2, and BRD7 in PBAF complexes, ARID1A/ARID1B and DPF2 in canonical BAF (cBAF) complexes, and GLTSCR1/GLTSCR1L and BRD9 in ncBAF complexes
- ACTL6A (Actin-like protein 6A) is a component of GBAF (complex).
  Evidence (PMID 30397315; Homo sapiens): Mammalian SWI/SNF (mSWI/SNF) complexes are ATP-dependent chromatin remodelers that modulate genomic architecture and DNA accessibility, enabling timely and appropriate control of gene expression. They are combinatorially assembled from the products of 29 total genes into three final-form complexes: canonical BAF, PBAF (polybromo-associated BAF complexes), and a newly-defined non-canonical BAF (ncBAF), with specific subunits specifying distinct complexes, such as PBRM1, ARID2, and BRD7 in PBAF complexes, ARID1A/ARID1B and DPF2 in canonical BAF (cBAF) complexes, and GLTSCR1/GLTSCR1L and BRD9 in ncBAF complexes
- BCL7A (B-cell CLL/lymphoma 7 protein family member A) is a component of GBAF (complex).
  Evidence (PMID 30397315; Homo sapiens): Mammalian SWI/SNF (mSWI/SNF) complexes are ATP-dependent chromatin remodelers that modulate genomic architecture and DNA accessibility, enabling timely and appropriate control of gene expression. They are combinatorially assembled from the products of 29 total genes into three final-form complexes: canonical BAF, PBAF (polybromo-associated BAF complexes), and a newly-defined non-canonical BAF (ncBAF), with specific subunits specifying distinct complexes, such as PBRM1, ARID2, and BRD7 in PBAF complexes, ARID1A/ARID1B and DPF2 in canonical BAF (cBAF) complexes, and GLTSCR1/GLTSCR1L and BRD9 in ncBAF complexes
- BCL7B (B-cell CLL/lymphoma 7 protein family member B) is a component of GBAF (complex).
  Evidence (PMID 30397315; Homo sapiens): Mammalian SWI/SNF (mSWI/SNF) complexes are ATP-dependent chromatin remodelers that modulate genomic architecture and DNA accessibility, enabling timely and appropriate control of gene expression. They are combinatorially assembled from the products of 29 total genes into three final-form complexes: canonical BAF, PBAF (polybromo-associated BAF complexes), and a newly-defined non-canonical BAF (ncBAF), with specific subunits specifying distinct complexes, such as PBRM1, ARID2, and BRD7 in PBAF complexes, ARID1A/ARID1B and DPF2 in canonical BAF (cBAF) complexes, and GLTSCR1/GLTSCR1L and BRD9 in ncBAF complexes
- BCL7C (B-cell CLL/lymphoma 7 protein family member C) is a component of GBAF (complex).
  Evidence (PMID 30397315; Homo sapiens): Mammalian SWI/SNF (mSWI/SNF) complexes are ATP-dependent chromatin remodelers that modulate genomic architecture and DNA accessibility, enabling timely and appropriate control of gene expression. They are combinatorially assembled from the products of 29 total genes into three final-form complexes: canonical BAF, PBAF (polybromo-associated BAF complexes), and a newly-defined non-canonical BAF (ncBAF), with specific subunits specifying distinct complexes, such as PBRM1, ARID2, and BRD7 in PBAF complexes, ARID1A/ARID1B and DPF2 in canonical BAF (cBAF) complexes, and GLTSCR1/GLTSCR1L and BRD9 in ncBAF complexes
- BICRA (BRD4-interacting chromatin-remodeling complex-associated protein) is a component of GBAF (complex).
  Evidence (PMID 30397315; Homo sapiens): Mammalian SWI/SNF (mSWI/SNF) complexes are ATP-dependent chromatin remodelers that modulate genomic architecture and DNA accessibility, enabling timely and appropriate control of gene expression. They are combinatorially assembled from the products of 29 total genes into three final-form complexes: canonical BAF, PBAF (polybromo-associated BAF complexes), and a newly-defined non-canonical BAF (ncBAF), with specific subunits specifying distinct complexes, such as PBRM1, ARID2, and BRD7 in PBAF complexes, ARID1A/ARID1B and DPF2 in canonical BAF (cBAF) complexes, and GLTSCR1/GLTSCR1L and BRD9 in ncBAF complexes
- BRD9 (Bromodomain-containing protein 9) is a component of GBAF (complex).
  Evidence (PMID 30397315; Homo sapiens): Mammalian SWI/SNF (mSWI/SNF) complexes are ATP-dependent chromatin remodelers that modulate genomic architecture and DNA accessibility, enabling timely and appropriate control of gene expression. They are combinatorially assembled from the products of 29 total genes into three final-form complexes: canonical BAF, PBAF (polybromo-associated BAF complexes), and a newly-defined non-canonical BAF (ncBAF), with specific subunits specifying distinct complexes, such as PBRM1, ARID2, and BRD7 in PBAF complexes, ARID1A/ARID1B and DPF2 in canonical BAF (cBAF) complexes, and GLTSCR1/GLTSCR1L and BRD9 in ncBAF complexes
- SMARCA2 (SWI/SNF-related matrix-associated actin-dependent regulator of chromatin subfamily A member 2) is a component of GBAF (complex).
  Evidence (PMID 30397315; Homo sapiens): Mammalian SWI/SNF (mSWI/SNF) complexes are ATP-dependent chromatin remodelers that modulate genomic architecture and DNA accessibility, enabling timely and appropriate control of gene expression. They are combinatorially assembled from the products of 29 total genes into three final-form complexes: canonical BAF, PBAF (polybromo-associated BAF complexes), and a newly-defined non-canonical BAF (ncBAF), with specific subunits specifying distinct complexes, such as PBRM1, ARID2, and BRD7 in PBAF complexes, ARID1A/ARID1B and DPF2 in canonical BAF (cBAF) complexes, and GLTSCR1/GLTSCR1L and BRD9 in ncBAF complexes
- SMARCC1 (SWI/SNF complex subunit SMARCC1) is a component of GBAF (complex).
  Evidence (PMID 30397315; Homo sapiens): Mammalian SWI/SNF (mSWI/SNF) complexes are ATP-dependent chromatin remodelers that modulate genomic architecture and DNA accessibility, enabling timely and appropriate control of gene expression. They are combinatorially assembled from the products of 29 total genes into three final-form complexes: canonical BAF, PBAF (polybromo-associated BAF complexes), and a newly-defined non-canonical BAF (ncBAF), with specific subunits specifying distinct complexes, such as PBRM1, ARID2, and BRD7 in PBAF complexes, ARID1A/ARID1B and DPF2 in canonical BAF (cBAF) complexes, and GLTSCR1/GLTSCR1L and BRD9 in ncBAF complexes
- SMARCD1 (SWI/SNF-related matrix-associated actin-dependent regulator of chromatin subfamily D member 1) is a component of GBAF (complex).
  Evidence (PMID 30397315; Homo sapiens): Mammalian SWI/SNF (mSWI/SNF) complexes are ATP-dependent chromatin remodelers that modulate genomic architecture and DNA accessibility, enabling timely and appropriate control of gene expression. They are combinatorially assembled from the products of 29 total genes into three final-form complexes: canonical BAF, PBAF (polybromo-associated BAF complexes), and a newly-defined non-canonical BAF (ncBAF), with specific subunits specifying distinct complexes, such as PBRM1, ARID2, and BRD7 in PBAF complexes, ARID1A/ARID1B and DPF2 in canonical BAF (cBAF) complexes, and GLTSCR1/GLTSCR1L and BRD9 in ncBAF complexes
- SS18 (Protein SSXT) is a component of GBAF (complex).
  Evidence (PMID 30397315; Homo sapiens): Mammalian SWI/SNF (mSWI/SNF) complexes are ATP-dependent chromatin remodelers that modulate genomic architecture and DNA accessibility, enabling timely and appropriate control of gene expression. They are combinatorially assembled from the products of 29 total genes into three final-form complexes: canonical BAF, PBAF (polybromo-associated BAF complexes), and a newly-defined non-canonical BAF (ncBAF), with specific subunits specifying distinct complexes, such as PBRM1, ARID2, and BRD7 in PBAF complexes, ARID1A/ARID1B and DPF2 in canonical BAF (cBAF) complexes, and GLTSCR1/GLTSCR1L and BRD9 in ncBAF complexes